Enolase-related protein 3 (ERR3, YMR323W, UniProt P42222); also called 2-phospho-D-glycerate hydro-lyase, 2-phosphoglycerate dehydratase

Organism: Saccharomyces cerevisiae S288C
EC: 4.2.1.11
General function: Involved in magnesium ion binding
Specific function: 2-phospho-D-glycerate = phosphoenolpyruvate + H(2)O

Pathways
Glycolysis / Gluconeogenesis (ec00010); Methane metabolism (ec00680)

Metabolites
Phosphoenolpyruvic acid; 2-phospho-D-glyceric acid; water; 2-phospho-d-glycerate

Gene Ontology
Component: phosphopyruvate hydratase complex; macromolecular complex; protein complex
Function: lyase activity; binding; phosphopyruvate hydratase activity; ion binding; cation binding; metal ion binding; magnesium ion binding; carbon-oxygen lyase activity; hydro-lyase activity; catalytic activity
Process: metabolic process; glucose catabolic process; glycolysis; small molecule metabolic process; alcohol metabolic process; monosaccharide metabolic process; hexose metabolic process; glucose metabolic process

References
PMID 9169872